EC 2.3.1.102: N6-hydroxylysine N-acetyltransferase (BRENDA)
Synonyms: acetyltransferase, nepsilon-hydroxylysine, nepsilon-hydroxylysine acetylase, nepsilon-hydroxylysine:acetyl CoA nepsilon-transacetylase
BRENDA pathways: aerobactin biosynthesis
KEGG pathways: Biosynthesis of secondary metabolites; Microbial metabolism in diverse environments
MetaCyc pathways: aerobactin biosynthesis; desferrioxamine B biosynthesis; ferrichrome biosynthesis

Protein in Escherichia coli: 294, with plasmid pABN11 [Coy 1986]; studied in [Lorenzo de 1986]
Natural substrates and products in Escherichia coli: enzyme is involved in the biosynthesis of aerobactin in E. coli [Coy 1986]; acetyl-CoA + L-N6-hydroxylysine -> CoA + N6-acetyl-N6-hydroxylysine [Lorenzo de 1986]
Substrates and products in Escherichia coli: acetyl-CoA + (5-hydroxyamine)pentan-1-amine -> CoA + N-(5-aminopentyl)-N-hydroxyacetamide [Coy 1986]; acetyl-CoA + DL-N6-hydroxylysine -> CoA + N6-acetyl-N6-hydroxylysine [Coy 1986]; acetyl-CoA + hydroxylamine -> CoA + N-acetylhydroxylamine [Coy 1986]; acetyl-CoA + L-N5-hydroxyornithine -> CoA + N5-acetyl-N5-hydroxyornithine [Coy 1986]; acetyl-CoA + L-N6-hydroxylysine -> CoA + N6-acetyl-N6-hydroxylysine (preferred substrate) [Coy 1986]; acetyl-CoA + N-methylhydroxylamine -> CoA + N-acetyl-N-methylhydroxylamine [Coy 1986]; acetyl-CoA + N5-hydroxyornithine <=> CoA + N5-acetyl-N5-hydroxyornithine [Coy 1986]; propionyl-CoA has 5% of activity compared to acetyl-CoA [Coy 1986]
Inhibitors (-) in Escherichia coli: Coomassie brilliant blue (mixed inhibitor) [Coy 1986]
Ki in Escherichia coli: 0.00071 mM for Coomassie brilliant blue [Coy 1986]
KM in Escherichia coli: 0.043 mM for acetyl-CoA (+ L-N6-hydroxylysine) [Coy 1986]; 0.055 mM for L-N6-hydroxylysine [Coy 1986]; 0.079 mM for acetyl-CoA (+ L-N5-hydroxyornithine) [Coy 1986]; 0.099 mM for acetyl-CoA (+ 1-amino-5-(hydroxyamino)pentane) [Coy 1986]; 0.101 mM for acetyl-CoA (+ N-methylhydroxylamine) [Coy 1986]; 0.317 mM for L-N5-hydroxyornithine [Coy 1986]; 0.33 mM for 1-amino-5-(hydroxyamino)pentane [Coy 1986]; 0.396 mM for N-Methylhydroxylamine [Coy 1986]; 1.81 mM for acetyl-CoA (+ hydroxylamine) [Coy 1986]; 329.4 mM for hydroxylamine [Coy 1986]
kcat in Escherichia coli: 0.0000385 s-1 for N-Methylhydroxylamine [Coy 1986]; 0.0000477 s-1 for N6-hydroxylysine [Coy 1986]; 0.0000797 s-1 for 1-amino-5(hydroxyamino)pentane [Coy 1986]; 0.000112 s-1 for N5-hydroxyornithine [Coy 1986]; 0.00177 s-1 for hydroxylamine [Coy 1986]
Specific activity in Escherichia coli: 26 µmol/min/mg (N6-hydroxylysine) [Coy 1986]
Subunits in Escherichia coli: x * 33000, SDS-PAGE [Coy 1986]
Molecular weight in Escherichia coli: 33000 Da (x * 33000, SDS-PAGE) [Coy 1986]; 150000-200000 Da (gel filtration, native enzyme) [Coy 1986]; 33000 Da (SDS-PAGE, calculated from DNA sequence) [Lorenzo de 1986]
pH optimum in Escherichia coli: 7 [Lorenzo de 1986]
Temperature optimum in Escherichia coli: 40 °C (sharp decline above) [Coy 1986]; 25 °C (assay at) [Lorenzo de 1986]
Storage in Escherichia coli: 20°C, stable for several days [Coy 1986]; 4°C, stable for several months [Coy 1986]
Purification in Escherichia coli: with plasmid pABN11 [Coy 1986]

References:
[Coy 1986] Coy, M.; Paw, B.H.; Bindereif, A.; Neilands, J.B. Isolation and properties of N epsilon-hydroxylysine:acetyl coenzyme A nepsilon-transacetylase from Escherichia coli pABN11 (1986), Biochemistry, 25, 2485-2489.
[Lorenzo de 1986] Lorenzo de, V.; Bindereif, A.; Paw, B.H.; Neilands, J.B. Aerobactin biosynthesis and transport genes of plasmid ColV-K30 in Escherichia coli K-12 (1986), J. Bacteriol., 165, 570-578.